Reaction: 4-acetamidobutyryl-CoA amidohydrolase
KEGG reaction R04056

[Equation]
4-Acetamidobutanoyl-CoA + H2O <=> Acetate + 4-Aminobutanoyl-CoA

[Compounds]
H2O (C00001, H2O)
Acetate (C00033, C2H4O2)
4-Aminobutanoyl-CoA (C02801, C25H43N8O17P3S)
4-Acetamidobutanoyl-CoA (C03357, C27H45N8O18P3S)

[Substrate-product pairs]
4-Aminobutanoyl-CoA / 4-Acetamidobutanoyl-CoA (RC00096)
Acetate / 4-Acetamidobutanoyl-CoA (RC00300)

[Enzymes]
4-acetamidobutyryl-CoA deacetylase (EC 3.5.1.51)

[Cross-references]
RHEA: 22931
